Relations of Homo sapiens USP48 in Comparative Toxicogenomics Database, through Pathway Commons
Gene-to-gene relations here were derived automatically, often by joining two papers through a shared chemical. They need not mean that one gene acts on the other.

USP48 has its expression controlled by NOG [PMID 27188386].
USP48 has its state changed by AQP7 [PMID 11972053, 32406909]; AQP9 [PMID 11972053, 19341753, 32406909]; AS3MT [PMID 28537708, 32406909]; CTSL [PMID 23968587, 32406909]; GSTO1 [PMID 16930657, 32406909]; OGA; PNP [PMID 12928150, 19248796, 32406909]; SLCO1B1 [PMID 16479312, 32406909].
USP48 is affected by CGP 52608 [PMID 28238834]; CH-223191 [PMID 29704546]; FR900359 [PMID 37730182]; Resveratrol [PMID 23557933]; all-trans-retinoic acid [PMID 33167477]; aristolochic acid A [PMID 33212167]; arsenite(3-) [PMID 32406909]; atrazine [PMID 22378314]; benzo[a]pyrene diol epoxide I [PMID 26238291]; copper(II) sulfate [PMID 19549813, 20599845]; dorsomorphin [PMID 27188386]; enzyme inhibitor [PMID 23301498]; ivermectin [PMID 32959892]; methylparaben [PMID 31745603]; oligomycin [PMID 32368861]; paracetamol [PMID 21420995, 22230336, 33387578]; rotenone [PMID 32368861]; valproic acid [PMID 23179753, 24383497, 26272509, 27188386].
USP48 is in a complex with G3BP1; RORA.